A convergent model for the pathogenesis of ANKL
Integrated genomic analysis identifies deregulated JAK/STAT-MYC-biosynthesis axis in aggressive NK-cell leukemia. Liang Huang, et al. Cell Res. 2018 Feb;28(2):172-186. PMC5799812, F6

A convergent model for the pathogenesis of ANKL. IL10 stimulates STAT3 signaling in both JAK-STAT-mutated and wild-type patients. The JAK-STAT pathway, EBV-derived RNA and additional mechanisms (not shown) contribute to the high level of plasma IL10 expression. Activated STAT3 signaling leads to the MYC-driven transcription program that sustains aberrant activation of nucleotide synthesis and glycolysis. Mutations in JAK-STAT pathway or TET2 genes cooperate with the JAK/STAT-MYC-biosynthesis axis and accelerate leukemogenesis in ANKL. Known inhibitors were tested to show the functional importance of specific target genes or pathways.

Automatic matches of the figure's words to Homo sapiens gene names (unchecked): IL10, TET2, TP53, MYC
